Text mining of the figure suggests these Homo sapiens genes: RET, IGF1R, EGFR, SUMO1, CUL2, MDM2, RBX1

Caption: Regulation of hypoxia-inducible factor (HIF)–α expression or stabilization by pathways other than hypoxia. Heat shock protein 90 (HSP90) interacts directly with HIF-1α and promotes its stabilization (a) (). HSP90 inhibitors and histone acetylase inhibitors promote degradation of HIF-α in a von Hippel-Lindau protein (pVHL)–independent manner (). Another pathway is sumoylation of HIF-α (b), but there is disagreement as to whether this leads to increased or decreased HIF-α stability (). Another method of HIF regulation is reciprocal control of prolyl hydroxylase domain proteins (PHDs) and HIF-1α by the nuclear factor kappa B (NF-κB) signaling pathway linked to the activation of phosphoinositide 3-kinase (PI3K) and RAC-alpha serine/threonine-protein kinase (Akt) signaling (c) (,). Hypoxia-associated factor (HAF, known also as SART1800) is overexpressed in a variety of tumor types, and it binds to and ubiquitinates HIF-1α by an oxygen- and pVHL-independent mechanism and targets HIF-1α for proteasomal degradation (d) (). The tumor suppressor protooncogene p53 (p53) seems to provide a route for HIF-1α degradation in hypoxic cells (), and HIF-1α seems to promote p53 transcription [for a review, see ()]. An important negative regulator of p53 is the murine double minute 2 (MDM2) ubiquitin protein ligase (,). It was suggested that it promotes HIF-1α degradation by binding to the HIF-1α/p53 complex (), but the formation of trimeric p53/MDM2/HIF-1α complexes is controversial (e) [for a review, see ()]. Conversely, the direct interaction of HIF-1α has been shown to increase HIF-1 activity and abundance in hypoxic cells (,). c-Myc = Myc proto-oncogene; CBP = cAMP-response element-binding protein; Cul2 = cullin 2; E2 = E2 ubiquitin-conjugating enzyme; FIH = factor inhibiting HIF; HRE = hypoxia-responsive elements; EGF = epidermal growth factor; EGF-R = epidermal growth factor receptor; FGF-R = fibroblast growth factor receptor; HSP90 = heat shock protein 90; IGF = insulin-like growth factor; IGF1-R = insulin-like growth factor 1 receptor; NGF = nerve growth factor; p300 = histone acetyltransferase p300; RET = Ret proto-oncogene; Rbx1 = ring box protein 1; SSAT2 = spermidine/spermine N1-acetyltransferase 2; SUMO1 = small ubiquitin-related modifier 1; TGFα = transforming growth factor alpha; UQ = ubiquitin; VEGF-R = vascular endothelial growth factor receptor.
Paper: Hypoxia-Inducible Factor Signaling in Pheochromocytoma: Turning the Rudder in the Right Direction. Ivana Jochmanová, et al. J Natl Cancer Inst. 2013 Sep 4;105(17):1270-1283. PMC3888279, Figure 3
Pathway figure: Regulation of hypoxia-inducible factor (HIF)–A expression or stabilization by pathways other than hypoxia
